MNXR194235: reaction in the MetaNetX namespace

Reaction: tetradecanoyl-CoA (MNXM1104283) + glycine (MNXM29) = H(+) (MNXM1) + N-tetradecanoylglycine (MNXM587889) + CoA (MNXM727276)
Mass and charge balanced.

The same reaction in each source database:
- Rhea 64252: tetradecanoyl-CoA + glycine = N-tetradecanoylglycine + CoA + H(+)
